Exchange and demand reactions in Komagataella pastoris
Subsystem of OptFlux repository model PpaMBEL1254, a genome-scale metabolic model of Komagataella pastoris. It holds 58 reactions.

Boundary reactions, extracellular space, leaves the system: star; Glycerol; L-Carnitine; a_4abz; L Arabinitol C5H12O5; Allantoin; Allantoate; arabD; arabL; DTTP C10H13N2O14P3; Ergosterol C28H44O; Ethanolamine; Fe2+; Fecosterol C28H46O; Formate; Sn-Glycero-3-phosphocholine; Sn-Glycero-3-phospho-1-inositol; D-Glucosamine 6-phosphate; Glycolaldehyde; glcD; Glyoxylate; Oxidized glutathione; Reduced glutathione; Indole 3 acetaldehyde C10H9NO; Indole 3 ethanol C10H11NO; Lanosterol C30H50O; Nicotinate; N N bisformyl dityrosine C20H22N2O8; Oxaloacetate; Phenylacetaldehyde; Phenethyl acetate C10H12O2; sbtD; sbtL; Sulfate; Spermidine; srbL; Taurine C2H7NO3S; Xanthine; Zymosterol C27H44O; Methanol; manol; rhamD; a_12pdo.

Boundary reactions, extracellular space, both ways: CO2; Ethanol; H2O; c160; c161; Nicotinamide adenine dinucleotide phosphate; Ammonium; O2; c180; c181; c140.

Boundary reactions, cytosol, leaves the system: Isobutyl acetate C6H12O2; Ammonium; Pyruvate; Sulfite.